Diagram showing activation of Notch signalling
The role of Notch pathway in cardiovascular diseases. Giorgio Aquila, et al. Glob Cardiol Sci Pract. 2013;2013(4):364-371. PMC3991209, F1

Diagram showing activation of Notch signalling. Notch receptor precursor is processed in the Golgi apparatus before being translocated to the cell membrane. After binding to ligand present on adjacent cells, Notch undergoes two proteolytic cleavages which produce the active form of Notch (NIC). NIC moves into the nucleus where by interacting with transcriptional factor CBF1 induces the transcription of Notch target genes.

Automatic matches of the figure's words to Homo sapiens gene names (unchecked): NOTCH4, NOTCH2, NOTCH1, NOTCH3, FURIN, HES1, HEY2, HEY1
